Gje1 (MGI:MGI:1923993)
GO-CAM causal activity model. Organism: Mus musculus.

Annotated activities:
- Gje1 acts causally upstream of or within cell morphogenesis (occurs in lens) [mutant phenotype: PMID 18385072]
- Gje1 acts causally upstream of or within lens development in camera-type eye (results in development of lens) [mutant phenotype: PMID 18385072]
- Gje1 acts causally upstream of or within organ growth (occurs in lens) [mutant phenotype: PMID 18385072]